Molecular Pathways: BRAF Induces Bioenergetic Adaptation by Attenuating Oxidative Phosphorylation
Molecular Pathways: BRAF Induces Bioenergetic Adaptation by Attenuating Oxidative Phosphorylation. Rizwan Haq, et al. Clin Cancer Res. ;20(9):2257-2263. PMC4008642, Figure 1

Growth factor mediated activation (EGF) of a receptor tyrosine kinase (EGFR) leads to downstream pathway signaling along the RAS-RAF-MEK-MAPK and PI3K-AKT-mTOR pathways. Key convergence points are MAPK mediated suppression of LKB1/AMPK energy sensing, and AKT activated translocation of the glucose transporter GLUT4 to the plasma membrane leading to augmented glucose import for anabolic (nucleotides, lipids, and amino acids) in addition to catabolism towards ATP regeneration in the mitochondria utilizing the proton gradient. Furthermore, MAPK stabilizes and mTOR increases translation of HIF1α, triggering the transcriptional function with effects on reducing pyruvate decarboxylation/oxidation to acetyl-CoA (Ac-CoA) destined for use in the TCA cycle. In melanoma cells, HIF1α activity reduces expression of MITF-PGC1α levels and thereby causes effects on reducing mitochondrial bioactivity (OXPHOS, ROS protection) in addition to differentiation associated cascades. Frequently mutant components (and pathways) in human cancers are indicted in red. Inhibitors of indicated pathway components are indicated in blue.

Possible Homo sapiens genes, matched automatically to the figure's text: EGF, EGFR, PTEN, BRAF, MTOR, PDK1, MITF, AIP
